A KEGG ortholog group

[Pathways]
- Neuroactive ligand-receptor interaction (map04080)
- Complement and coagulation cascades (map04610)
- Staphylococcus aureus infection (map05150)
- Influenza A (map05164)

[Diseases]
- Hereditary angioedema (H01006)
- Plasminogen deficiency (H01206)

[Functional classification]
- KEGG Orthology (KO) > Brite Hierarchies > Protein families: metabolism > Peptidases and inhibitors
- KEGG Orthology (KO) > Brite Hierarchies > Protein families: signaling and cellular processes > Exosome
- Enzymes > 3. Hydrolases > 3.4  Acting on peptide bonds (peptidases) > 3.4.21  Serine endopeptidases > 3.4.21.7  plasmin
- Peptidases and inhibitors > Serine peptidases > Family S1: chymotrypsin family
- Exosome > Exosomal proteins > Exosomal proteins of other body fluids (saliva and urine)

The ortholog described above: plasminogen
KEGG ortholog K01315
Symbol: PLG
EC: 3.4.21.7

[Genes in model organisms]
- Homo sapiens (human): PLG
- Mus musculus (house mouse): Plg
- Rattus norvegicus (rat): Plg
- Danio rerio (zebrafish): plg

[References]
- Petersen TE et al. Characterization of the gene for human plasminogen, a key proenzyme in the fibrinolytic system. J Biol Chem 265:6104-11 (1990) PMID:2318848
